Organism: Homo sapiens
Source: CellChatDB v2

Ligand -> receptor pairs (+ joins subunits):
1. TAX1BP3 -> ADGRB1 (cell-cell contact; PMID 31462748)
2. RTN4R -> ADGRB1 (cell-cell contact; PMID 31462748)
3. ITGAV+ITGB5 -> ADGRB1 (cell-cell contact; PMID 31462748)
4. TAX1BP3 -> ADGRB2 (cell-cell contact; PMID 31462748)
5. C1QL1 -> ADGRB3 (cell-cell contact; PMID 31462748)
6. C1QL2 -> ADGRB3 (cell-cell contact; PMID 31462748)
7. C1QL3 -> ADGRB3 (cell-cell contact; PMID 31462748)
8. C1QL4 -> ADGRB3 (cell-cell contact; PMID 31462748)

Ligand-side genes: C1QL1 (C1q-related factor); C1QL2 (Complement C1q-like protein 2); C1QL3 (Complement C1q-like protein 3); C1QL4 (Complement C1q-like protein 4); ITGAV (Integrin alpha-V); ITGB5 (Integrin beta-5); RTN4R (Reticulon-4 receptor); TAX1BP3 (Tax1-binding protein 3)
Receptor genes: ADGRB1 (Adhesion G protein-coupled receptor B1); ADGRB2 (Adhesion G protein-coupled receptor B2); ADGRB3 (Adhesion G protein-coupled receptor B3)

Signalling family: ADGRB signalling